# BIM:BCL-2 complex
Organism: Mus musculus
Complex Portal accession: CPX-2036
Also called: BIM:BCL-2; BIM:BCL2; BCL-2:BIM; BCL2:BIM
Assembly: Heterodimer

BH3 domain-containing BIM interacts with and inhibits anti-apoptotic BCL-2.

Gene Ontology: BIM-BCL-2 complex (GO:0097141); positive regulation of apoptotic process (GO:0043065)

Components:
- Bcl2l11 (Bcl-2-like protein 11, UniProt O54918), 1 copy
- Bcl2 (Apoptosis regulator Bcl-2, UniProt P10417), 1 copy

Evidence: biological system reconstruction evidence based on orthology evidence used in manual assertion (ECO:0005544)
References: PMID 14634621, PMID 25618543